FUS: innate immunity interactions
Curated in InnateDB. Organism: Homo sapiens.

CTNNB1 physically interacts with FUS (physical interaction). coimmunoprecipitation, epithelial cell, colorectal adenocarcinoma cell line, PMID 16230076; anti tag coimmunoprecipitation, kidney cell line, PMID 16230076; two hybrid, PMID 16230076